Pathway figure: Simulating ATO Mechanism and EGFR Signaling with Fuzzy Logic and Petri Net
Paper: Simulating ATO Mechanism and EGFR Signaling with Fuzzy Logic and Petri Net. Sajad Shafiekhani, et al. J Biomed Phys Eng. 2021 Jun;11(3):325-336. PMC8236109, F2
Candidate Homo sapiens genes, from OCR of the figure and alias matching: EGFR, BRCA2, BRCA1, FOXM1, CDC6, CDC25A, CCND1

Caption: Fuzzy logic with expert knowledge and fuzzy rule sets construct a quantitative model of epidermal growth factor receptor (EGFR) signaling pathway and Arsenic trioxide (ATO) as medication. This fuzzy logic model regard normalized values for each of the circles. This Fuzzy Logic model consists of three inputs: ATO, P300/CREB-binding protein (CBP) and TG-interacting factor (TGIF)/Histone deacetylase (HDAC) (green circles). The normalized value of blue circles is determined according to the value of green circles by fuzzy rule set. For each value of Forkhead box protein M1 (FOXM1) continuous petri net is executed to model inherent stochasticity in interactions between FOXM1, Cell division cycle 25A (DC25A), Cell division control protein 6 (CDC6), CyclinD1 and Cyclin-dependent kinase (CDK).
